Relations of Homo sapiens USP25 in PhosphoSitePlus, through Pathway Commons

USP25 has its phosphorylation controlled by VRK2 [PMID 25755282].